IMP biosynthesis via de novo pathway in Lactobacillus helveticus (strain DPC 4571)

Class: Purine metabolism

Sub-pathway: 5-amino-1-(5-phospho-D-ribosyl)imidazole from N(2)-formyl-N(1)-(5-phospho-D-ribosyl)glycinamide
Step 1 of 2: Phosphoribosylformylglycinamidine synthase subunit PurL, gene purL (lhv_1529), UniProt A8YW85, EC 6.3.5.3
  N(2)-formyl-N(1)-(5-phospho-beta-D-ribosyl)glycinamide + L-glutamine + ATP + H2O = 2-formamido-N(1)-(5-O-phospho-beta-D-ribosyl)acetamidine + L-glutamate + ADP + phosphate + H(+) [RHEA:17129]
  Location: Cytoplasm
  Function: Part of the phosphoribosylformylglycinamidine synthase complex involved in the purines biosynthetic pathway. Catalyzes the ATP-dependent conversion of formylglycinamide ribonucleotide (FGAR) and glutamine to yield formylglycinamidine ribonucleotide (FGAM) and glutamate. The FGAM synthase complex is composed of three subunits. PurQ produces an ammonia molecule by converting glutamine to glutamate. PurL transfers the ammonia molecule to FGAR to form FGAM in an ATP-dependent manner. PurS interacts with PurQ and PurL and is thought to assist in the transfer of the ammonia molecule from PurQ to PurL.
  Evidence for the pathway: by sequence model
Step 2 of 2: Phosphoribosylformylglycinamidine cyclo-ligase, gene purM (lhv_1527), UniProt A8YW83, EC 6.3.3.1
  2-formamido-N(1)-(5-O-phospho-beta-D-ribosyl)acetamidine + ATP = 5-amino-1-(5-phospho-beta-D-ribosyl)imidazole + ADP + phosphate + H(+) [RHEA:23032]
  Location: Cytoplasm
  Evidence for the pathway: by sequence model
